Hpx (MGI:MGI:105112)
GO-CAM causal activity model. Organism: Mus musculus.

Annotated activities:
- Hpx has heme binding [GO_REF:0000008]
- Hpx acts causally upstream of or within regulation of protein metabolic process [PMID 10572107]
- Hpx acts causally upstream of or within positive regulation of tyrosine phosphorylation of STAT protein [PMID 18641331]
- Hpx acts causally upstream of or within positive regulation of immunoglobulin production [PMID 18641331]
- Hpx acts causally upstream of or within heme metabolic process [PMID 18556779]
- Hpx acts causally upstream of or within positive regulation of response to type II interferon [PMID 18641331]
- Hpx acts causally upstream of or within positive regulation of type II interferon-mediated signaling pathway [PMID 18641331]
- Hpx acts causally upstream of or within positive regulation of humoral immune response mediated by circulating immunoglobulin [PMID 18641331]
- Hpx acts causally upstream of or within hemoglobin metabolic process (input Hba) [PMID 10572107]
Other statements:
- Hpx (located in extracellular region) [GO_REF:0000008]